A KEGG ortholog group

[Pathways]
Pertussis (map05133)

[Functional classification]
KEGG Orthology (KO) > Brite Hierarchies > Protein families: signaling and cellular processes > Bacterial toxins
Bacterial toxins > Not specified > this ortholog

Name of this ortholog: type III secretion system cytotoxic effector protein
KEGG ortholog K15126
Symbol: bteA

[References]
Han HJ et al. Differential expression of type III effector BteA protein due to IS481 insertion in Bordetella pertussis. PLoS One 6:e17797 (2011) doi:10.1371/journal.pone.0017797
